Crmp1 (MGI:MGI:107793)
Organism: Mus musculus
Type: Gene Ontology causal activity model

Other statements:
- Crmp1 (located in dendrite) [direct assay: PMID 15834957]
- Crmp1 (located in neuronal cell body) [direct assay: PMID 15834957]